XPNPEP1 (Homo sapiens): relations recorded in Comparative Toxicogenomics Database
This database curates links between chemicals and genes. Its gene-to-gene pairs are inferred by rule, often only because both genes are linked to the same chemical, so the cited papers may not show a direct effect.

XPNPEP1 has its expression controlled by FGF2 [PMID 37664457]; INS [PMID 28628672].
XPNPEP1 is affected by 17beta-hydroxy-17-methylestra-4,9,11-trien-3-one [PMID 17152098]; 3-isobutyl-1-methyl-7H-xanthine [PMID 28628672]; 4,4'-sulfonyldiphenol [PMID 34186270]; Arsenic Trioxide [PMID 20458559]; Bisphenol B [PMID 34186270]; CGP 52608 [PMID 28238834]; Salinomycin [PMID 19682730]; acrolein [PMID 32699268]; alpha-pinene [PMID 32699268]; aristolochic acid A [PMID 33212167]; benzo[a]pyrene [PMID 27901495]; bisphenol A [PMID 32145629, 34186270, 37567409]; bisphenol F [PMID 28628672, 34186270]; chloropicrin [PMID 26352163]; cobalt dichloride [PMID 19376846]; copper(II) sulfate [PMID 19549813]; dexamethasone [PMID 28628672]; gallic acid [PMID 34408198]; haloperidol [PMID 34122009]; indometacin [PMID 28628672]; isobutanol [PMID 29432896]; ivermectin [PMID 32959892]; nickel atom [PMID 25583101]; ozone [PMID 32699268, 35430440]; paracetamol [PMID 17585979, 21420995, 22230336].
XPNPEP1 is affected by picoxystrobin [PMID 33512557]; tert-butyl hydroperoxide [PMID 15336504]; valproic acid [PMID 25979313, 28001369]; volatile organic compound [PMID 32699268].
XPNPEP1 is in a complex with RORA.